# NMB
Organism: Homo sapiens
Protein name: Neuromedin-B

Receptors in cell-cell communication lists:
NMBR (Neuromedin-B receptor): listed by Baccin 2019 (via LIANA), CellChatDB (via LIANA), CellChatDB v2, CellPhoneDB v5, CellTalkDB, Cellinker (via LIANA), ConnectomeDB2025, EMBRACE (via LIANA), Guide to Pharmacology (via LIANA), HPMR (via LIANA), ICELLNET v2, LIANA consensus, LRdb, NeuronChatDB, NicheNet v1, NicheNet v2, OmniPath ligrecextra, Pavlicev 2017, Qiao 2014, Ramilowski 2015, connectomeDB2020, iTALK; GPR signalling; secreted signaling; KEGG: hsa04080; Signaling by Neuromedin; ligand-receptor; Neuropeptide; secreted ligand; literature supported; stimulation; PMID 1655761, 10544247, 15169928, 10454496, 7838118, 8253343, 8392057, 25976083, 21729729, 11313903, 18055507
GRPR (Gastrin-releasing peptide receptor): listed by Baccin 2019 (via LIANA), CellPhoneDB v5, CellTalkDB, Cellinker (via LIANA), ConnectomeDB2025, Guide to Pharmacology (via LIANA), ICELLNET v2, LIANA consensus, LRdb, NicheNet v1, NicheNet v2, OmniPath ligrecextra, Pavlicev 2017, Ramilowski 2015, connectomeDB2020, iTALK; Signaling by Neuromedin; ligand-receptor; secreted ligand; inferred from the human pair; literature supported; stimulation; PMID 1655761, 10454496, 1720612, 7838118, 21729729, 19463875
BRS3 (Bombesin receptor subtype-3): listed by Baccin 2019 (via LIANA), CellTalkDB, ICELLNET v2, LIANA consensus, LRdb, NicheNet v2, OmniPath ligrecextra, Pavlicev 2017, Ramilowski 2015, connectomeDB2020, iTALK; secreted ligand; literature supported; PMID 8383682, 26198319, 32196115, 9920658
ADRA1A (Alpha-1A adrenergic receptor): listed by NicheNet v1; predicted
ADRA1B (Alpha-1B adrenergic receptor): listed by NicheNet v1; predicted
ADRA1D (Alpha-1D adrenergic receptor): listed by NicheNet v1; predicted
AGTR1 (Type-1 angiotensin II receptor): listed by NicheNet v1; predicted
AVPR1A (Vasopressin V1a receptor): listed by NicheNet v1; predicted
AVPR1B (Vasopressin V1b receptor): listed by NicheNet v1; predicted
BDKRB1 (B1 bradykinin receptor): listed by NicheNet v1; predicted
BDKRB2 (B2 bradykinin receptor): listed by NicheNet v1; predicted
CASR (Extracellular calcium-sensing receptor): listed by NicheNet v1; predicted
CCKAR (Cholecystokinin receptor type A): listed by NicheNet v1; predicted
CCKBR (Gastrin/cholecystokinin type B receptor): listed by NicheNet v1; predicted
CHRM1 (Muscarinic acetylcholine receptor M1): listed by NicheNet v1; predicted
CHRM3 (Muscarinic acetylcholine receptor M3): listed by NicheNet v1; predicted
CHRM5 (Muscarinic acetylcholine receptor M5): listed by NicheNet v1; predicted
CYSLTR1 (Cysteinyl leukotriene receptor 1): listed by NicheNet v1; predicted
CYSLTR2 (Cysteinyl leukotriene receptor 2): listed by NicheNet v1; predicted
DLG4 (MAGUK scaffold protein DLG4): listed by NicheNet v1; predicted
EDNRA (Endothelin-1 receptor): listed by NicheNet v1; predicted
EDNRB (Endothelin receptor type B): listed by NicheNet v1; predicted
F2R (Proteinase-activated receptor 1): listed by NicheNet v1; predicted
F2RL1 (Proteinase-activated receptor 2): listed by NicheNet v1; predicted
F2RL2 (Proteinase-activated receptor 3): listed by NicheNet v1; predicted
F2RL3 (Proteinase-activated receptor 4): listed by NicheNet v1; predicted
FFAR1 (Free fatty acid receptor 1): listed by NicheNet v1; predicted
FFAR2 (Free fatty acid receptor 2): listed by NicheNet v1; predicted
FFAR3 (Free fatty acid receptor 3): listed by NicheNet v1; predicted
FPR2 (N-formyl peptide receptor 2): listed by NicheNet v1; predicted
GCGR (Glucagon receptor): listed by NicheNet v1; predicted
GHSR (Growth hormone secretagogue receptor type 1): listed by NicheNet v1; predicted
GNRHR (Gonadotropin-releasing hormone receptor): listed by NicheNet v1; predicted
GPR132 (Probable G protein-coupled receptor 132): listed by NicheNet v1; predicted
GPR17 (Uracil nucleotide/cysteinyl leukotriene receptor): listed by NicheNet v1; predicted
GPR4 (G protein-coupled receptor 4): listed by NicheNet v1; predicted
GPR65 (G protein-coupled receptor 65): listed by NicheNet v1; predicted
GPR68 (G protein-coupled receptor 68): listed by NicheNet v1; predicted
GPRC6A (G protein-coupled receptor family C group 6 member A): listed by NicheNet v1; predicted
GRM1 (Metabotropic glutamate receptor 1): listed by NicheNet v1; predicted
GRM5 (Metabotropic glutamate receptor 5): listed by NicheNet v1; predicted
HCRTR1 (Orexin/Hypocretin receptor type 1): listed by NicheNet v1; predicted
HCRTR2 (Orexin receptor type 2): listed by NicheNet v1; predicted
HRH1 (Histamine H1 receptor): listed by NicheNet v1; predicted
HTR2A (5-hydroxytryptamine receptor 2A): listed by NicheNet v1; predicted
HTR2B (5-hydroxytryptamine receptor 2B): listed by NicheNet v1; predicted
HTR2C (5-hydroxytryptamine receptor 2C): listed by NicheNet v1; predicted
KISS1R (KiSS-1 receptor): listed by NicheNet v1; predicted
LPAR1 (Lysophosphatidic acid receptor 1): listed by NicheNet v1; predicted
LPAR2 (Lysophosphatidic acid receptor 2): listed by NicheNet v1; predicted
LPAR3 (Lysophosphatidic acid receptor 3): listed by NicheNet v1; predicted
LPAR4 (Lysophosphatidic acid receptor 4): listed by NicheNet v1; predicted
LPAR5 (Lysophosphatidic acid receptor 5): listed by NicheNet v1; predicted
LPAR6 (Lysophosphatidic acid receptor 6): listed by NicheNet v1; predicted
LTB4R (Leukotriene B4 receptor 1): listed by NicheNet v1; predicted
LTB4R2 (Leukotriene B4 receptor 2): listed by NicheNet v1; predicted
MCHR1 (Melanin-concentrating hormone receptor 1): listed by NicheNet v1; predicted
NMUR1 (Neuromedin-U receptor 1): listed by NicheNet v1; predicted
NMUR2 (Neuromedin-U receptor 2): listed by NicheNet v1; predicted
NPFFR1 (Neuropeptide FF receptor 1): listed by NicheNet v1; predicted
NPFFR2 (Neuropeptide FF receptor 2): listed by NicheNet v1; predicted
NPSR1 (Neuropeptide S receptor): listed by NicheNet v1; predicted
NTSR1 (Neurotensin receptor type 1): listed by NicheNet v1; predicted
NTSR2 (Neurotensin receptor type 2): listed by NicheNet v1; predicted
OPN4 (Melanopsin): listed by NicheNet v1; predicted
OXTR (Oxytocin receptor): listed by NicheNet v1; predicted
P2RY1 (P2Y purinoceptor 1): listed by NicheNet v1; predicted
P2RY10 (Putative P2Y purinoceptor 10): listed by NicheNet v1; predicted
P2RY2 (P2Y purinoceptor 2): listed by NicheNet v1; predicted
P2RY6 (P2Y purinoceptor 6): listed by NicheNet v1; predicted
PROKR1 (Prokineticin receptor 1): listed by NicheNet v1; predicted
PROKR2 (Prokineticin receptor 2): listed by NicheNet v1; predicted
PTAFR (Platelet-activating factor receptor): listed by NicheNet v1; predicted
PTGER1 (Prostaglandin E2 receptor EP1 subtype): listed by NicheNet v1; predicted
PTGFR (Prostaglandin F2-alpha receptor): listed by NicheNet v1; predicted
QRFPR (Pyroglutamylated RF-amide peptide receptor): listed by NicheNet v1; predicted
TACR1 (Substance-P receptor): listed by NicheNet v1; predicted
TACR2 (Substance-K receptor): listed by NicheNet v1; predicted
TACR3 (Neuromedin-K receptor): listed by NicheNet v1; predicted
TBXA2R (Thromboxane A2 receptor): listed by NicheNet v1; predicted
TRHR (Thyrotropin-releasing hormone receptor): listed by NicheNet v1; predicted
UTS2R (Urotensin-2 receptor): listed by NicheNet v1; predicted
XCR1 (Chemokine XC receptor 1): listed by NicheNet v1; predicted